Age-Accompanied and Diet-Associated Remodeling of the Phospholipid, Amino Acid, and SCFA Metabolism of Healthy Centenarians from a Chinese Longevous Region: A Window into Exceptional Longevity
The Age-Accompanied and Diet-Associated Remodeling of the Phospholipid, Amino Acid, and SCFA Metabolism of Healthy Centenarians from a Chinese Longevous Region: A Window into Exceptional Longevity. Da Cai, et al. Nutrients. 2022 Oct;14(20):4420. PMC9612356, F5

Metabolic pathways relevant to healthy aging. (A) Bubble diagram of pathway enrichment analysis (y axis) and pathway topology analysis (x axis) of differential metabolites. Circle size is proportional to pathway impact value, and darker red color indicates more significant differences. The names of the significantly relevant pathways in terms of impact values > 0.2 and adjusted p-values < 0.05 are highlighted, including alanine, aspartate and glutamate metabolism; β-alanine metabolism; histidine metabolism; tryptophan metabolism; ascorbate and aldarate metabolism; and arginine biosynthesis. (B) Schematic representation of integrative metabolic pathways, including the above 6 significantly relevant pathways. Significantly increased (red) and decreased (green) metabolites in the above significantly relevant pathways are shown. Column graphs show mean ± SEM of the differential metabolites in the LRC group (red bar) and LRE group (blue bar). * p < 0.05, ** p < 0.01, *** p < 0.001, **** p < 0.0001. Metabolites indicated in black represent that there is no significant difference between the two groups in this analysis. These significantly relevant metabolic pathways reflect a specific remodeling of amino acid metabolism in centenarians.
